Pathway figure: IAA Biosynthesis Pathways in Arabidopsis Regulated by Cytokinin.Putative IAA biosynthesis pathways in Arabidopsis, with genes shown to be differentially regulated in the microarray and/or qPCR analysis indicated (up,red; down, blue)
Paper: Cytokinin Regulation of Auxin Synthesis in Arabidopsis Involves a Homeostatic Feedback Loop Regulated via Auxin and Cytokinin Signal Transduction. Brian Jones, et al. Plant Cell. 2010 Sep;22(9):2956-2969. PMC2965550, F7
Text mining of the figure suggests these Homo sapiens genes: NIT1, NIT2

Caption: IAA Biosynthesis Pathways in Arabidopsis Regulated by Cytokinin.Putative IAA biosynthesis pathways in Arabidopsis, with genes shown to be differentially regulated in the microarray and/or qPCR analysis indicated (up,red; down, blue). Genes and pathways that are more strongly upregulated are indicated with red arrows and a pink background, respectively. A dotted arrow indicates that there is more than one enzymatic step involved in the pathway.
